Organism: Homo sapiens

## Subunits
Cadherin-1 (CDH1, UniProt P12830). E-Cad/CTF2 promotes non-amyloidogenic degradation of Abeta precursors. Has a strong inhibitory effect on APP C99 and C83 production
Integrin alpha-E (ITGAE, UniProt P38570). Integrin alpha-E/beta-7 is a receptor for E-cadherin. It mediates adhesion of intra-epithelial T-lymphocytes to epithelial cell monolayers.
Integrin beta-7 (ITGB7, UniProt P26010). Integrin alpha-4/beta-7 (Peyer patches-specific homing receptor LPAM-1) is an adhesion molecule that mediates lymphocyte migration and homing to gut-associated lymphoid tissue (GALT). Integrin alpha-4/beta-7 interacts with the cell surface adhesion molecules MADCAM1 which is normally expressed by the vascular endothelium of the gastrointestinal tract. Interacts also with VCAM1 and fibronectin, an extracellular matrix component. It recognizes one or more domains within the alternatively spliced CS-1 region of fibronectin. Interactions involves the tripeptide L-D-T in MADCAM1, and L-D-V in fibronectin. Binds to HIV-1 gp120, thereby allowing the virus to enter GALT, which is thought to be the major trigger of AIDS disease. Interaction would involve a tripeptide L-D-I in HIV-1 gp120. Integrin alpha-E/beta-7 (HML-1) is a receptor for E-cadherin

Enzyme or complex: ITGAE-ITGB7-CDH1 complex